Schematics of EGFR degradation and recycling assays
LRRK2-Related Parkinson’s Disease Due to Altered Endolysosomal Biology With Variable Lewy Body Pathology: A Hypothesis. Pilar Rivero-Ríos, et al. Front Neurosci. 2020;14:556. PMC7287096, FIGURE 4

Schematics of EGFR degradation and recycling assays. Left: Under conditions of high ligand concentrations, fluorescent EGF is internalized by endocytosis and sorted to lysosomes for degradation. EGFR surface availability can be assessed upon binding of Alexa555-EGF to cells at 4°C (t = 0 min), and endocytic trafficking and degradation can be followed by quantification of endocytosed fluorescent EGF over time (t = 10 min and t = 30 min). Right: under conditions of low ligand concentrations, the EGFR is endocytosed and recycled to the cell surface using either a fast recycling pathway dependent on Rab4, or a slow recycling pathway via the ERC and dependent on Rab8a. Non-fluorescent EGF is bound to cells at 4°C, cells are shifted to 37°C to allow for EGFR internalization (pulse), followed by a chase for various time points to assess recycling rates back to the cell surface (chase). Reappearance of the EGFR at the cell surface is detected using an antibody against the extracellular domain of the EGFR (yellow) in the absence of cell permeabilization. SE, sorting endosome; LE/MVB, late endosome/multivesicular body; and ERC, early recycling compartment.

Text mining of the figure suggests these Homo sapiens genes: EGFR, EGF, RAB8A
